Curated chemical-gene interactions, Comparative Toxicogenomics Database
Organism: Mus musculus

Interactions in context:
- the compound inhibits the reaction [Zearalenone results in increased phosphorylation of CAMKK2 protein] (PMID 31982503)
- the compound inhibits the reaction [Arsenic Trioxide results in increased expression of CAPN1 protein] (PMID 27638049)
- the compound inhibits the reaction [Arsenic Trioxide results in increased expression of CASP12 protein modified form] (PMID 27638049)
- the compound inhibits the reaction [Arsenic Trioxide results in increased expression of CASP3 protein modified form] (PMID 27638049)
- the compound inhibits the reaction [deoxynivalenol results in increased secretion of CCK protein] (PMID 25787141)
- the compound inhibits the reaction [Zearalenone results in increased expression of DDIT3 protein] (PMID 31982503)
- the compound inhibits the reaction [deoxynivalenol results in increased secretion of GCG protein alternative form] (PMID 25787141)
- the compound inhibits the reaction [Zearalenone results in increased expression of HSPA5 protein] (PMID 31982503)
- the compound inhibits the reaction [Arsenic Trioxide results in increased expression of ITPR1 protein modified form] (PMID 27638049)
- the compound inhibits the reaction [[KISS1 protein results in increased activity of KISS1R protein] which results in increased abundance of Calcium] (PMID 18948403)
- Tetrodotoxin promotes the reaction [the compound inhibits the reaction [[KISS1 protein results in increased activity of KISS1R protein] which results in increased abundance of Calcium]] (PMID 18948403)
- the compound inhibits the reaction [Zearalenone results in decreased phosphorylation of MTOR protein] (PMID 31982503)
- the compound inhibits the reaction [Zearalenone results in decreased phosphorylation of RPS6KB1 protein] (PMID 31982503)

Effects on cell and tissue processes:
- the compound inhibits the reaction [6-formylindolo(3,2-b)carbazole promotes the reaction [Thapsigargin results in increased calcium ion transport into cytosol]], in Bone Marrow, Cells, Cultured (PMID 27709270)
- the compound inhibits the reaction [Thapsigargin results in increased calcium ion transport into cytosol], in Bone Marrow, Cells, Cultured (PMID 27709270)
- the compound inhibits the reaction [Buthionine Sulfoximine results in increased cell death], in Kidney Tubules, Collecting, Cell Line (PMID 33309544)
- the compound inhibits the reaction [Buthionine Sulfoximine promotes the reaction [Hydrogen Peroxide affects cellular calcium ion homeostasis]], in Kidney Tubules, Collecting, Cell Line (PMID 33309544)
- the compound inhibits the reaction [Hydrogen Peroxide affects cellular calcium ion homeostasis], in Kidney Tubules, Collecting, Cell Line (PMID 33309544)
- the compound inhibits the reaction [Zearalenone affects cellular calcium ion homeostasis], in Sertoli Cells, Cell Line, Intracellular Space (PMID 31982503)
- [Glutathione co-treated with the compound] inhibits the reaction [Buthionine Sulfoximine promotes the reaction [Hydrogen Peroxide affects cellular calcium ion homeostasis]], in Kidney Tubules, Collecting, Cell Line (PMID 33309544)
- [Glutathione co-treated with the compound] inhibits the reaction [Hydrogen Peroxide affects cellular calcium ion homeostasis], in Kidney Tubules, Collecting, Cell Line (PMID 33309544)
- the compound results in decreased positive regulation of inositol 1,4,5-trisphosphate-sensitive calcium-release channel activity, in Embryo, Mammalian, Fibroblasts, Cells, Cultured (PMID 27638049)
- the compound inhibits the reaction [Arsenic Trioxide results in decreased positive regulation of mitochondrial membrane potential], in Embryo, Mammalian, Fibroblasts, Mitochondria (PMID 27638049)
- the compound inhibits the reaction [Arsenic Trioxide results in increased positive regulation of reactive oxygen species biosynthetic process], in Embryo, Mammalian, Fibroblasts, Mitochondria (PMID 27638049)
- the compound inhibits the reaction [Zearalenone results in increased protein lipidation], in Sertoli Cells, Cell Line (PMID 31982503)
- the compound inhibits the reaction [[Buthionine Sulfoximine affects reactive oxygen species metabolic process] which results in increased abundance of Reactive Oxygen Species], in Kidney Tubules, Collecting, Cell Line, Intracellular Space (PMID 33309544)
- the compound inhibits the reaction [[Buthionine Sulfoximine affects reactive oxygen species metabolic process] which results in increased abundance of Reactive Oxygen Species], in Kidney Tubules, Collecting, Cell Line, Mitochondria (PMID 33309544)
- the compound inhibits the reaction [Buthionine Sulfoximine affects regulation of mitochondrial membrane potential], in Kidney Tubules, Collecting, Cell Line, Mitochondria (PMID 33309544)
- the compound affects store-operated calcium entry, in Neural Stem Cells, Cells, Cultured (PMID 24990931)
- the compound affects the reaction [[Thapsigargin co-treated with Calcium] results in increased store-operated calcium entry], in Neural Stem Cells, Cells, Cultured (PMID 24990931)
- the compound inhibits the reaction [Nicotine results in increased transepithelial transport], in Trachea, Epithelium (PMID 21852683)
- the compound inhibits the reaction [[Nicotine results in increased transepithelial transport] which results in increased transport of Chlorides], in Trachea, Epithelium (PMID 21852683)
- the compound inhibits the reaction [[Nicotine results in increased transepithelial transport] which results in increased transport of Potassium], in Trachea, Epithelium (PMID 21852683)

Compound: 2-aminoethyl diphenylborinate (MeSH C538758)
